# tRNA modification GTPase GTPBP3, mitochondrial (gene GTPBP3, UniProt Q969Y2, HMDBP08440, locus 19p13.11); also called GTP-binding protein 3, Mitochondrial GTP-binding protein 1

Organism: Homo sapiens
EC: 3.6.1.-
Location: Mitochondrion
General function: Involved in GTP binding
Specific function: GTPase involved in the 5-carboxymethylaminomethyl modification (mnm(5)s(2)U34) of the wobble uridine base in mitochondrial tRNAs (Probable)
Domains: MMR_HSR1 (PF01926), TrmE_N (PF10396)

## Associated metabolites
Guanosine triphosphate

## Gene Ontology
Component: cell part; intracellular
Function: nucleotide binding; gtpase activity; gtp binding; guanyl ribonucleotide binding; guanyl nucleotide binding; nucleoside-triphosphatase activity; purine nucleotide binding; binding; hydrolase activity, acting on acid anhydrides, in phosphorus-containing anhydrides; catalytic activity; hydrolase activity; hydrolase activity, acting on acid anhydrides; pyrophosphatase activity
Process: trna modification; metabolic process; trna processing; trna metabolic process; ncrna metabolic process; rna metabolic process; cellular macromolecule metabolic process; macromolecule metabolic process

## References
PMID 14702039, PMID 15489334, PMID 15057824, PMID 12370316, PMID 15542390